Pathway figure: Sustained Interleukin-1B Exposure Modulates Multiple Steps in Glucocorticoid Receptor Signaling, Promoting Split-Resistance to the Transactivation of Prominent Anti-Inflammatory Genes by Glucocorticoids
Paper: Sustained Interleukin-1β Exposure Modulates Multiple Steps in Glucocorticoid Receptor Signaling, Promoting Split-Resistance to the Transactivation of Prominent Anti-Inflammatory Genes by Glucocorticoids. Pedro Escoll, et al. Mediators Inflamm. 2015;2015:347965. PMC4421076, F6
Possible Homo sapiens genes, matched automatically to the figure's text: IL16, PKD1, BAX, IGFBP1, DUSP1, IRF8, IL1B, IL1R1
Possible Mus musculus genes, matched automatically to the figure's text: Il16, Pkd1, Bax, Igfbp1, Dusp1, Irf8, Il1b

Caption: IL-1R1 signal transduction and negative regulation of GR-induced genes with known functions in inflammation and apoptosis: evidence of split GCR under sustained IL-1β conditions and proposed association with chemo- and GC-resistance phenotypes and EMT. (a) Signaling through the TAK1 and AKT parallel transduction nodes under normal IL-1R1 signaling conditions []. In the right node, TAK1 activates the three MAPK signaling cascades, including the JNK-AP1 pathway and the classical NFκB pathway. In the left node, AKT transiently promotes survival by inhibiting p53 and Bak/Bax-mediated apoptosis (thin black inhibition arrows) and also triggers a separate NF-κB/AP1 activation pathway (thin blue arrows) []. The schematic superimposes the most prominent effects mediated by the 6 selected GC-inducible genes (FKBP51, GILZ, DUSP1, TTP, IRF8, and IGFBP1, highlighted in green) in the regulation of IL-1R1 signaling under noninflammatory conditions. The level of wild-type FKBP51 contributes to low transient AKT activity, while IRF8 increases Bax expression and Bax/Bak pathway activities (bold arrows) which counteracts the AKT and IGFBP1 upstream survival regulation. GILZ, DUSP1, and TTP exert their regulatory functions as indicated by the bold inhibition arrows [, –]. (b) Under sustained IL-1β conditions, GC-driven transcription of FKBP51 is significantly reduced, which allows sustained AKT signaling (bold blue lines), which in turn has been associated with apoptosis- and chemo- and GC-resistance [, ]. IRF8 knockdown (in faded green) would reinforce the antiapoptotic AKT effects due to lower Bax expression and weak inhibition of other activities in the same pathway that lead to Bax-Bax pore formation (faded gray arrows) [, ]. The IGFBP1 overexpression would reinforce the antiapoptotic effects of AKT by further inhibiting activities that lead to Bak-Bak pore oligomerization [] in the alternative pathway (faded and crossed-out). While GILZ and DUSP1 expression is unaffected in the IL-1β-induced split GCR model, sustained AKT activation might still reinforce the expression of the proinflammatory secretome via the noncanonical NF-κB/AP1 pathway (bold blue arrows) []. The latter might be potentiated by the reduction in TTP expression (2/3 less), a knockdown that has been also associated with EMT [, ].
